J2326 compound
Mus musculus, Comparative Toxicogenomics Database, MeSH C000603033

Effects on cell and tissue processes:
- J2326 compound inhibits the reaction [[Zinc promotes the reaction [APP protein modified form binds to APP protein modified form]] which results in decreased learning or memory], in Hippocampus (PMID 25596491)
